Integrated cancer pathway
Bos taurus pathway, WikiPathways WP3244
This pathway was inferred from Homo sapiens pathway WP1971 with a 81.0% conversion rate.
Classified as: cancer pathway; cancer

This integrated cancer pathway describes the key mechanisms involved in the development of cancer containing the key prognostic markers and pathogenetic factors.

Interactions:
- (MIR29C, MIR29B2, MIR29B1) inhibits PTEN (PMID 20086245, 21359530)
- ATM stimulates Cctlp
- ATM stimulates DNA-PK
- ATM stimulates CHEK2
- ATM stimulates BRCA1
- ATM stimulates TP53
- Cctlp binds BRCA1
- BRCA1 stimulates BASC Comlex (MRE11A, MSH6, MSH2, RAD50, Q8NBS1_HUMAN, BLM)
- BRCA1 stimulates Swi/SNF
- BRCA1 stimulates BRCA1
- BRCA1 binds TP53
- BRCA1 stimulates E2F1
- BRCA1 stimulates CHEK1
- BRCA1 stimulates STAT1
- BRCA1 stimulates ATF1
- BRCA1 stimulates RB1
- BRCA1 stimulates PLK1
- BRCA1 stimulates POU2F1
- BRCA1 modifies BACH1
- TP53 stimulates PTEN
- TP53 stimulates MDM2; MDM2 stimulates TP53
- MDM2 inhibits TP53
- CHEK1 stimulates TP53
- CHEK1 inhibits CDC25A
- CHEK1 inhibits CDC25B
- RB1 inhibits E2F1
- CHEK2 stimulates BRCA1
- CHEK2 stimulates TP53
- CHEK2 inhibits CDC25B
- bta-mir-21 (MIR21) inhibits PTEN (PMID 17681183)
- bta-mir-21 (MIR21) inhibits CDC25A (PMID 18591254)
- ATR stimulates CHEK1
- SMAD2 stimulates E2F1
- SMAD3 stimulates CDKN1A
- SMAD3 stimulates CDKN2B
- SMAD3 stimulates CDKN1B
- CDKN1A inhibits CDK4_HUMAN
- CDKN1A inhibits CDK2
- CDKN1A inhibits CDK1
- CDK4_HUMAN inhibits RB1
- p14 inhibits MDM2
- AKT1 stimulates MDM2
- AKT1 stimulates MAP3K5
- CASP9 stimulates CASP3
- p38 stimulates MYC
- CASP8 stimulates CASP3
- BAD inhibits BCL2
- BCL2 inhibits BAX
- BCL2 stimulates MMP1 (LOC112441463)
- NOXA1 inhibits BCL2
- JAK1 stimulates p13K

Also drawn, without a connecting line: BARD1; PUMA

Genes and proteins (45): ATF1, POU2F1, CDKN1A, CDK4_HUMAN, MIR29C, CDC25B, ATM, CASP9, CASP8, ATR, CDK2, CDK1, CDC25A, TP53, NOXA1, MRE11, MAP3K5, BARD1, CASP3, RB1, BAD, BACH1, CHEK1, PLK1, SMAD2, SMAD3, MSH6, AKT1, MSH2, BCL2, MDM2, BRCA1, STAT1, CHEK2, BAX, RAD50, LOC112441463, JAK1, PTEN, MIR21, CDKN2B, CDKN1B, BLM, E2F1, MYC

Metabolites: DNA-PK

Notes on components:
- SMAD2: Tumor supressor
- CHEK2: Phosphrylated
- BRCA1: Phosphorylated
References:
- Meng F et al. (2007) MicroRNA-21 regulates expression of the PTEN tumor suppressor gene in human hepatocellular cancer. Gastroenterology. PMID 17681183
- Wang C et al. (2011) miR-29b regulates migration of human breast cancer cells. Mol Cell Biochem. PMID 21359530
- Gabriely G et al. (2008) MicroRNA 21 promotes glioma invasion by targeting matrix metalloproteinase regulators. Mol Cell Biol. PMID 18591254
- Zhao JJ et al. (2010) microRNA expression profile and identification of miR-29 as a prognostic marker and pathogenetic factor by targeting CDK6 in mantle cell lymphoma. Blood. PMID 20086245